A KEGG ortholog group

[Pathways]
- Virion - Herpesvirus (map03266)
- Lysosome (map04142)
- Endocytosis (map04144)

[Diseases]
- Hepatocellular carcinoma (H00048)

[Functional classification]
- KEGG Orthology (KO) > Brite Hierarchies > Protein families: signaling and cellular processes > Exosome
- KEGG Orthology (KO) > Brite Hierarchies > Protein families: signaling and cellular processes > CD molecules
- KEGG Orthology (KO) > Brite Hierarchies > Protein families: signaling and cellular processes > Lectins
- Exosome > Exosomal proteins > Exosomal proteins of haemopoietic cells  (B-cell, T-cell, DC-cell, reticulocyte, and mast cell)
- CD molecules > Proteins
- Lectins > P-type lectins

The ortholog described above: insulin-like growth factor 2 receptor
KEGG ortholog K06564
Symbol: IGF2R, CD222

[Genes in model organisms]
- Homo sapiens (human): IGF2R
- Mus musculus (house mouse): Igf2r
- Drosophila melanogaster (fruit fly): Lerp
- Rattus norvegicus (rat): Igf2r
- Danio rerio (zebrafish): igf2r

[Cross-references]
- GO: 0005010 0031995

[References]
- Morgan DO et al. Insulin-like growth factor II receptor as a multifunctional binding protein. Nature 329:301-7 (1987) PMID:2957598
- Ikushima H et al. Internalization of CD26 by mannose 6-phosphate/insulin-like growth factor II receptor contributes to T cell activation. Proc Natl Acad Sci U S A 97:8439-44 (2000) doi:10.1073/pnas.97.15.8439
